(2R,3aS,5aR,5bS,9S,13S,14R,16aS,16bR)-9-ethyl-13-hydroxy-14-methyl-2-{[(3R,4R,5R,6S)-3,4,5-trihydroxy-6-methyloxan-2-yl]oxy}-1H,2H,3H,3aH,5aH,5bH,6H,7H,9H,10H,11H,12H,13H,14H,15H,16aH,16bH-as-indaceno[3,2-d]oxacyclododecane-7,15-dione (cpd33381) in ModelSEED biochemistry

formula C30H44O9, charge 0, mass 548.672; SMILES CC[C@H]1CCC[C@H](O)[C@@H](C)C(=O)C2=C[C@@H]3[C@@H](C=C[C@@H]4C[C@@H](O[C@@H]5O[C@@H](C)[C@H](O)[C@@H](O)[C@H]5O)C[C@@H]34)[C@@H]2CC(=O)O1; InChIKey IDLAOOFFVYMLHU-NTRHVAJKSA-N

Synonyms: rhamnosyl tetracyclic spinosyn pseudoaglycone

MetaCyc CPD-14631

Formed in:
- (2R,3aS,5aS,10S,14S,15R,18aS,18bR)-10-ethyl-14-hydroxy-15-methyl-2-{[(3R,4R,5R,6S)-3,4,5-trihydroxy-6-methyloxan-2-yl]oxy}-1H,2H,3H,3aH,5aH,8H,10H,11H,12H,13H,14H,15H,16H,18aH,18bH-indeno[5,4-e]oxacyclopentadecane-8,16-dione => (2R,3aS,5aR,5bS,9S,13S,14R,16aS,16bR)-9-ethyl-13-hydroxy-14-methyl-2-{[(3R,4R,5R,6S)-3,4,5-trihydroxy-6-methyloxan-2-yl]oxy}-1H,2H,3H,3aH,5aH,5bH,6H,7H,9H,10H,11H,12H,13H,14H,15H,16aH,16bH-as-indaceno[3,2-d]oxacyclododecane-7,15-dione (rxn43795)
Consumed in:
- S-Adenosyl-L-methionine + (2R,3aS,5aR,5bS,9S,13S,14R,16aS,16bR)-9-ethyl-13-hydroxy-14-methyl-2-{[(3R,4R,5R,6S)-3,4,5-trihydroxy-6-methyloxan-2-yl]oxy}-1H,2H,3H,3aH,5aH,5bH,6H,7H,9H,10H,11H,12H,13H,14H,15H,16aH,16bH-as-indaceno[3,2-d]oxacyclododecane-7,15-dione <=> S-Adenosyl-homocysteine + H+ + (2R,3aS,5aR,5bS,9S,13S,14R,16aS,16bR)-2- {[(3R,4R,5R,6S)-4,5-dihydroxy-3-methoxy-6-methyloxan-2-yl]oxy}-9-ethyl-13-hydroxy-14-methyl-1H,2H,3H,3aH,5aH,5bH,6H,7H,9H,10H,11H,12H,13H,14H,15H,16aH,16bH-as-indaceno[3,2-d]oxacyclododecane-7,15-dione (rxn41561)